Pathway figure: Lessons learned from the study of human inborn errors of innate immunity
Paper: Lessons learned from the study of human inborn errors of innate immunity. Giorgia Bucciol, et al. J Allergy Clin Immunol. ;143(2):507-527. PMC6358521, F2
Text mining of the figure suggests these Homo sapiens genes: TLR9, TLR3, TLR8, TLR7, MYD88, MAVS, ISG15, IRAK4, TRAF6, IRAK1, IRF9, IRF8, TRAF3, USP18, STAT1, STAT2, TBK1, IRF7, IRF3, RELA, IFNAR1, TYK2

Caption: The UNC-93B chaperone protein guides TLR7/8 and TLR9 trafficking from the ER to the endosome, where these receptors recognize viral ssRNA and CpG DNA, respectively. These TLRs recruit MyD88, IRAK4 and IRAK1, which activate TRAF3 and TRAF6. TRAF6, in turn, mediates the activation of NF-κB, leading to the induction of inflammatory cytokine genes, whereas TRAF3 activates IKKα, which catalyzes the phosphorylation of IRF7 and induces type I IFN genes (the classic MyD88-dependent pathway). After recognizing the viral dsRNA, UNC-93B-dependent endosomal TLR3 recruits the adapter molecule TRIF for the activation of TBK1 and IKKε, followed by the activation of IRF3 and upregulation of IFN production (the alternative TRIF-dependent pathway). IRF8 facilitates the activation of NF-κB and IRF7. RLRs, such as MDA5 and RIG-I recruit mitochondrial MAVS adapter molecules after the recognition of cytoplasmic viral dsRNA. Various cytoplasmic dsDNA sensors signal via the ER-located adapter molecule STING. The activation of these RNA and DNA signaling pathways results in the production of inflammatory cytokines via NF-κB activation, and IFN production via TBK1-IKKε-IRF activation. Secreted type I IFNs interact with their surfaceexpressed receptor IFNAR1/2, leading to the recruitment and activation of TYK2 and JAK1, which in turn phosphorylate and activate STAT1 and STAT2. STAT1/STAT2/IRF9 form complexes that interact with ISRE promoters for the induction of ISGs expression. Intracellular ISG15 is type I IFN-inducible and is involved in the USP18-dependent regulation 47 of type I IFN and the prevention of type I IFN-dependent auto-inflammation. For all proteins 48 shadowed in grey mutations have been described.
